Target: ABCC1
Organism: Homo sapiens
Identifier: P33527
Protein name: ATP-binding cassette sub-family C member 1

Regulation collected from pathway and interaction resources:
- CSNK2A1 (Casein kinase II subunit alpha) activates ABCC1 [PhosphoSite, SIGNOR, iPTMnet; PMID 22695718]
- NFE2L2 (Nuclear factor erythroid 2-related factor 2) acts on ABCC1 [SPIKE; PMID 11467849]
- Signalling regulators without a cited paper, each inhibits ABCC1: ABCB1, ELANE [Wang]
- Signalling regulators without a cited paper, each activates ABCC1: CIAPIN1, MYCN [Wang]
- NFE2L2 (Nuclear factor erythroid 2-related factor 2) induces transcription of ABCC1 [ExTRI, GEREDB, PAZAR, ReMap, DoRothEA confidence B; PMID 14550278, 17003472, 18038766, 19638449, 23667609, 11467849]
- MYCN (N-myc proto-oncogene protein) induces transcription of ABCC1 [ExTRI, NTNU.Curated, SIGNOR, TRRUST, DoRothEA confidence D; PMID 10348353, 14737110, 7923112, 9516823]
- TP53 (Cellular tumor antigen p53) induces transcription of ABCC1 [ExTRI, PAZAR, RegNetwork, TFactS, TRED, DoRothEA confidence A; PMID 10792001, 11483599, 9865734]
- SP1 (Transcription factor Sp1) represses transcription of ABCC1 [ExTRI, ReMap, TRRUST, DoRothEA confidence A; PMID 23765166, 9865734]
- AR (Androgen receptor) regulates transcription of ABCC1 [HTRIdb; PMID 20610535]
- FOXP3 (Forkhead box protein P3) regulates transcription of ABCC1 [HTRIdb; PMID 20554955]
- RBPJ (Recombining binding protein suppressor of hairless) induces transcription of ABCC1 [ExTRI, NTNU.Curated; PMID 22143792]
- RUNX3 (Runt-related transcription factor 3) represses transcription of ABCC1 [ExTRI, NTNU.Curated; PMID 15756676]
- Transcription factors without a cited paper, each regulates transcription of ABCC1: CEBPA [HOCOMOCO, PAZAR, RegNetwork, TRED, DoRothEA confidence A]; ETS1 [PAZAR, RegNetwork, TRED, DoRothEA confidence A]
- hsa-miR-7-5p targets the mRNA of ABCC1 [miRTarBase; PMID 20099276, 26108539]
- hsa-miR-1254 targets the mRNA of ABCC1 [miRTarBase; PMID 37190912]
- hsa-miR-1291 targets the mRNA of ABCC1 [miRTarBase; PMID 23686318]
- hsa-miR-134-5p targets the mRNA of ABCC1 [miRTarBase; PMID 20371173]
- hsa-miR-139 targets the mRNA of ABCC1 [miRTarBase; PMID 31750616]
- hsa-miR-145 targets the mRNA of ABCC1 [miRTarBase; PMID 25354783]
- hsa-miR-345 targets the mRNA of ABCC1 [miRTarBase; PMID 20099276]
- hsa-miR-503 targets the mRNA of ABCC1 [ncRDeathDB; PMID 24398307]
- hsa-miR-503-3p targets the mRNA of ABCC1 [ncRDeathDB; PMID 24398307]
- hsa-miR-9 targets the mRNA of ABCC1 [miRTarBase; PMID 28098912]
- Small molecules without a cited paper, each acts on ABCC1: 11296583, 148124, 30323, 3385, 36314, 36462, 41867, 460612, 5978, 60838, 6918992, 9935639 [CancerDrugsDB]
- Phosphorylation at Thr249 by CSNK2A1 [PhosphoSite, SIGNOR; PMID 22695718]

Intercellular roles and location: cell surface, extracellular, intracellular, plasma membrane, plasma membrane transmembrane, receptor, transmembrane, transporter